Possible Homo sapiens genes, matched automatically to the figure's text: UBE3C, AHNAK, MYC, SOX2

Caption: The diagram illustrates the role of UBE3C in protein regulation, showing its involvement in degrading AHNAK via ubiquitination, thereby impacting p53 activity and influencing cellular processes like stemness, shown with pathways involving SOX2 and MYC
Paper: Ubiquitination and deubiquitination as critical modulators of NSCLC tumorigenesis and drug resistance. Prasanna Srinivasan Ramalingam, et al. Discov Oncol. 2026 Dec;17(NA). PMC12936326, F2
Pathway figure: Ubiquitination and deubiquitination as critical modulators of NSCLC tumorigenesis and drug resistance
